peptidoglycan DAP-DAP crosslink (cpd26013) in ModelSEED biochemistry

formula C71H107N13O40R4, charge -4; SMILES *O[C@@H]1O[C@H](CO)[C@@H](O[C@@H]2O[C@H](CO)[C@@H](O*)[C@H](O)[C@H]2NC(C)=O)[C@H](O[C@H](C)C(=O)N[C@@H](C)C(=O)N[C@H](CCC(=O)N[C@@H](CCC[C@@H](NC(=O)[C@H](CCC[C@@H]([NH3+])C(=O)[O-])NC(=O)CC[C@@H](NC(=O)[C@H](C)NC(=O)[C@@H](C)O[C@@H]2[C@@H](NC(C)=O)[C@H](O*)O[C@H](CO)[C@H]2O[C@@H]2O[C@H](CO)[C@@H](O*)[C@H](O)[C@H]2NC(C)=O)C(=O)[O-])C(=O)[O-])C(=O)N[C@H](C)C(=O)[O-])C(=O)[O-])[C@H]1NC(C)=O

Synonyms: CPD0-1185; a peptidoglycan internal segment with L,D cross links (meso-diaminopimelate containing)

MetaCyc CPD0-1185

Formed in:
- peptidoglycan tetrapeptide, glycan chain 1 + peptidoglycan tetrapeptide, glycan chain 2 <=> D-Alanine + peptidoglycan DAP-DAP crosslink (rxn26333)
Consumed in:
- H2O + peptidoglycan DAP-DAP crosslink <=> peptidoglycan tetrapeptide, glycan chain 2 + peptidoglycan tripeptide, glycan chain 1 (rxn26336, EC 3.4.-.-)
- H2O + peptidoglycan DAP-DAP crosslink <=> CPD-17931 + a peptidoglycan internal segment with (L-alanyl-gamma-D-glutamyl-meso-2,6-diaminopimelate) tripeptide (rxn59852)